MNXR108857: methanol:[Co(I) corrinoid protein] Co-methyltransferase

Reaction: H(+) (MNXM1) + Co(I) corrinoid protein (MNXM5691) + methanol (MNXM729799) = Methyl-Co(III) corrinoid protein (MNXM5822) + H2O (WATER)
Mass and charge balanced.
Compounds:
- H(+) (MNXM1; mnx:PROTON), H, charge 1, SMILES [H+]
- Co(I) corrinoid protein (MNXM5691; keggC:C06021), C19CoN4*21, charge 0, SMILES [*]/C1=C2/N=C(/C([*])=C3\N=C(/C([*])=C4\N([Co])C([*])(C([*])([*])C4([*])[*])C4([*])N=C1C([*])([*])C4([*])[*])C([*])([*])C3([*])[*])C([*])([*])C2([*])[*]
- methanol (MNXM729799; chebi:17790), CH4O, charge 0, SMILES [H]OC([H])([H])[H]
- Methyl-Co(III) corrinoid protein (MNXM5822; keggC:C06020), C20H3CoN4*21, charge 1, SMILES [*]/C1=C2/N=C(/C([*])=C3\N=C(/C([*])=C4\N([Co+]C)C([*])(C([*])([*])C4([*])[*])C4([*])N=C1C([*])([*])C4([*])[*])C([*])([*])C3([*])[*])C([*])([*])C2([*])[*]
- H2O (WATER; mnx:WATER), H2O, charge 0, SMILES [H]O[H]
EC numbers: 2.1.1.90 (methanol--corrinoid protein Co-methyltransferase)

The same reaction in each source database:
- KEGG R04384 (methanol:[Co(I) corrinoid protein] Co-methyltransferase): Methanol + Co(I) corrinoid protein <=> Methyl-Co(III) corrinoid protein + H2O
- ModelSEED rxn39460 (methanol:[Co(I) corrinoid protein] Co-methyltransferase): H+ + Methanol + Corrinoid = H2O + Methylcorrinoid
